Reaction: L-Cysteine <-> L-Alanine + Sulfide (SABIO-RK)

Drosophila melanogaster: cysteine desulfurase (EC 2.8.1.7), Nfs1 (Q9VKD3), bcn92 (O46098), IscU (Q9VHK6), FXN (Q16595). Source: Iron Sulfur and Molybdenum Cofactor Enzymes Regulate the Drosophila Life Cycle by Controlling Cell Metabolism (PMID 29491838).
  L-Cysteine => Sulfide + L-Alanine; activated by Frataxin; cofactor Pyridoxal phosphate
  values for mutant Nfs1 delta1-53/Isd11/IscU, 23.0 °C: Km(L-Cysteine) 0.00029 M, kcat(L-Cysteine) 0.04333 s^-1, kcat/Km(L-Cysteine) 149 M^-1 s^-1
Escherichia coli: cysteine desulfurase (EC 2.8.1.7), iscS (P0A6B7).
  L-Cysteine => Sulfide + L-Alanine; rate law Michaelis-Menten; pH 7.5, 37 °C; Vmax 1.81e-06 M s^-1, concentration(L-Cysteine) 5e-06 M, Km(L-Cysteine) 6.9e-06 M, concentration(unknown compound) 1e-06 M